Type: protein
Organism: Homo sapiens

Targets:
- [this protein] up-regulates Epithelial-mesenchymal_transition (phenotype) (indirect). PMID 28109697
- [this protein] up-regulates MAPK3 (indirect). PMID 20457810
- [this protein] up-regulates the activity of A5/b1 integrin (complex) by binding. PMID 12123670
- [this protein] up-regulates the activity of A8/b1 integrin (complex) by binding. PMID 15721307, PMID 7559467
- [this protein] up-regulates Av/b6 integrin (complex) by binding. PMID 1532572
- [this protein] up-regulates the activity of SDC4 by binding. PMID 23290138
- [this protein] is a component of [this protein]/SDC4 (complex). PMID 23290138

Regulator: FN1
Identifier: P02751
Protein name: Fibronectin